Monoacylglycero-3-phosphocholine

SwissLipids class SLM:000055200.
Abbreviation: LPC
Synonyms: Lysophosphatidylcholine
Parent class: Glycerophosphocholines
Formula: C9H19NO7PR
SMILES: C[N+](C)(C)CCOP([O-])(=O)OCC(CO[*])O[*]
ChEBI: CHEBI:60479
Subclasses: 1-acylglycero-3-phosphocholine; 2-acylglycero-3-phosphocholine
Lipid structures in the class: 129